Metabolic pathway of vitamin B6
Is Vitamin B6 a Precision Therapy for Neonatal Seizures?. Raffaele Falsaperla, et al. Neurol Int. 2025 Oct;17(10). PMC12567020, F1

Metabolic pathway of vitamin B6. PM, pyridoxamine; PN, pyridoxine; PDXK, pyridoxal-kinase; PNPO, pyridoxamine 5-P oxidase; PLP, pyridoxal-phospate; ALPL, alkaline phosphatase, tissue-nonspecific isoenzyme; PLPBP, PLP-binding protein

Possible Homo sapiens genes, matched automatically to the figure's text: PDXK, PNPO, ALPL, PLPBP, PNP
